L-histidine biosynthesis in Buchnera aphidicola subsp. Acyrthosiphon pisum (strain Tuc7)

Class: Amino-acid biosynthesis

Sub-pathway: L-histidine from 5-phospho-alpha-D-ribose 1-diphosphate
Step 1 of 9: ATP phosphoribosyltransferase, gene hisG (BUAPTUC7_098), UniProt B8D705, EC 2.4.2.17
  1-(5-phospho-beta-D-ribosyl)-ATP + diphosphate = 5-phospho-alpha-D-ribose 1-diphosphate + ATP [RHEA:18473]
  Cofactors: Mg(2+)
  Regulation: Feedback inhibited by histidine.
  Location: Cytoplasm
  Function: Catalyzes the condensation of ATP and 5-phosphoribose 1-diphosphate to form N'-(5'-phosphoribosyl)-ATP (PR-ATP). Has a crucial role in the pathway because the rate of histidine biosynthesis seems to be controlled primarily by regulation of HisG enzymatic activity.
  Evidence for the pathway: by sequence model
Step 4 of 9: 1-(5-phosphoribosyl)-5-[(5-phosphoribosylamino)methylideneamino] imidazole-4-carboxamide isomerase, gene hisA (BUAPTUC7_103), UniProt B8D710, EC 5.3.1.16
  1-(5-phospho-beta-D-ribosyl)-5-[(5-phospho-beta-D-ribosylamino)methylideneamino]imidazole-4-carboxamide = 5-[(5-phospho-1-deoxy-D-ribulos-1-ylimino)methylamino]-1-(5-phospho-beta-D-ribosyl)imidazole-4-carboxamide [RHEA:15469]
  Location: Cytoplasm
  Evidence for the pathway: by sequence model
Step 6 of 9: Histidine biosynthesis bifunctional protein HisB, gene hisB (BUAPTUC7_101), UniProt B8D708, EC 3.1.3.15, 4.2.1.19
  D-erythro-1-(imidazol-4-yl)glycerol 3-phosphate = 3-(imidazol-4-yl)-2-oxopropyl phosphate + H2O [RHEA:11040]
  L-histidinol phosphate + H2O = L-histidinol + phosphate [RHEA:14465]
  Cofactors: Mg(2+), Zn(2+)
  Location: Cytoplasm
  Evidence for the pathway: by sequence model
Step 7 of 9: Histidinol-phosphate aminotransferase, gene hisC (BUAPTUC7_100), UniProt B8D707, EC 2.6.1.9
  L-histidinol phosphate + 2-oxoglutarate = 3-(imidazol-4-yl)-2-oxopropyl phosphate + L-glutamate [RHEA:23744]
  Cofactors: pyridoxal 5'-phosphate
  Evidence for the pathway: by sequence model
Step 8 of 9: Histidine biosynthesis bifunctional protein HisB, gene hisB (BUAPTUC7_101), UniProt B8D708, EC 3.1.3.15, 4.2.1.19
  D-erythro-1-(imidazol-4-yl)glycerol 3-phosphate = 3-(imidazol-4-yl)-2-oxopropyl phosphate + H2O [RHEA:11040]
  L-histidinol phosphate + H2O = L-histidinol + phosphate [RHEA:14465]
  Cofactors: Mg(2+), Zn(2+)
  Location: Cytoplasm
  Evidence for the pathway: by sequence model
